Possible Homo sapiens genes, matched automatically to the figure's text: VTN, CD44, VWF, NPNT, CHAD, CD36

Caption: Graph of the ECM–receptor interaction pathway (17). The orange nodes show the DEGs in the pathway and the green nodes indicate other genes.
Paper: Identification of crucial genes correlated with esophageal cancer by integrated high-throughput data analysis. Wei Zhou, et al. Medicine (Baltimore). 2020 May 15;99(20):e20340. PMC7254712, Figure 4
Pathway figure: Graph of the ECM–receptor interaction pathway (17)
